D-methionine(out) + H(+)(out) = D-methionine(in) + H(+)(in)
Rhea reaction RHEA:87807

Left side:
- D-methionine [D-methionine zwitterion] (outside): CHEBI:57932; formula C5H11NO2S, charge 0; SMILES CSCC[C@@H]([NH3+])C(=O)[O-]
- H(+) [hydron] (outside): CHEBI:15378; formula H, charge 1; SMILES [H+]
Right side:
- D-methionine [D-methionine zwitterion] (inside): CHEBI:57932; formula C5H11NO2S, charge 0; SMILES CSCC[C@@H]([NH3+])C(=O)[O-]
- H(+) [hydron] (inside): CHEBI:15378; formula H, charge 1; SMILES [H+]
Status: approved, transport across a membrane, chemically balanced.

Literature: PMID:8567681
